MNXR194077: salicylate--[aryl-carrier protein] ligase

Reaction: holo-[ACP] (MNXM1091285) + ATP (MNXM3) + salicylate (MNXM730078) = diphosphate (MNXM11) + salicyl-[ACP] (MNXM1563429) + AMP (MNXM728294)
Not balanced or not checked.
Compounds:
- holo-[ACP] (MNXM1091285; rheaG:9685)
- ATP (MNXM3; chebi:30616), C10H12N5O13P3, charge -4, SMILES NC1=NC=NC2=C1N=CN2[C@@H]1O[C@H](COP(=O)([O-])OP(=O)([O-])OP(=O)([O-])[O-])[C@@H](O)[C@H]1O
- salicylate (MNXM730078; chebi:30762), C7H5O3, charge -1, SMILES O=C([O-])C1=C(O)C=CC=C1
- diphosphate (MNXM11; chebi:33019), HO7P2, charge -3, SMILES [H]OP(=O)([O-])OP(=O)([O-])[O-]
- salicyl-[ACP] (MNXM1563429; rheaG:19022)
- AMP (MNXM728294; chebi:456215), C10H12N5O7P, charge -2, SMILES NC1=NC=NC2=C1N=CN2[C@@H]1O[C@H](COP(=O)([O-])[O-])[C@@H](O)[C@H]1O
EC numbers: 6.2.1.61 (salicylate--[aryl-carrier protein] ligase)

The same reaction in each source database:
- Rhea 61648: salicylate + holo-[ACP] + ATP = salicyl-[ACP] + AMP + diphosphate
